Class: enzyme

Ligands:
- PIK-93 (inhibitor, inhibition, selective; pIC50 7.7; human; PMID 16647110, 18077555)
- compound 22 [WO2019141694A1] (inhibitor, inhibition; pIC50 8.4; human)
- torin 2 (inhibitor, inhibition; pIC50 7.7; human; PMID 21322566)
- wortmannin (inhibitor, inhibition, family selective; pIC50 6.7-6.8; human; PMID 9020160, 10101268)

Target: phosphatidylinositol 4-kinase beta
Family: 1-phosphatidylinositol 4-kinase family; Phosphatidylinositol kinases
Genes: human PI4KB; mouse Pi4kb; rat Pi4kb